Complex: ANXA2-PCSK9 complex
Organism: Mus musculus
Complex Portal accession: CPX-141
Assembly: Heterodimer

The formation of the AnxA2-PCSK9 complex reduces the degradation of the LDLR (low density lipoprotein receptor, P35951), leading to increased clearance of LDLs (low density lipoproteins) in plasma. This activity opposes that of a closely related complex the LDLR-PCSK9 complex CPX-129.

Properties: AnxA2 binds to the C-terminal Cys/His-rich domain (CHRD) of PCSK9 and in particular with the tandem repeat modules M1 and M2.

Gene Ontology: PCSK9-AnxA2 complex (GO:1990667); negative regulation of receptor internalization (GO:0002091)

Components:
Anxa2 (Annexin A2, UniProt P07356)
Pcsk9 (Proprotein convertase subtilisin/kexin type 9, UniProt Q80W65)

Evidence: biological system reconstruction evidence based on orthology evidence used in manual assertion (ECO:0005544)
References: PMID 18799458, PMID 24808179, PMID 22848640